Reaction: H(+) + 7-dehydrocholesterol + NADPH = NADP(+) + Cholesterol
Mass and charge balanced.

The same reaction in each source database:
- SABIO-RK: NADP+ + Cholesterol = H+ + NADPH + Cholesta-5,7-dien-3beta-ol

Names: 7-dehydrocholesterol reductase
EC numbers: 1.3.1.21 (7-dehydrocholesterol reductase)
Source identifiers: SABIO-RK 1634
MetaNetX MNXR147316
